A KEGG ortholog group

[Reactions catalysed]
- Primary alcohol + NAD+ <=> Aldehyde + NADH + H+ (R00623)
- Ethanol + NAD+ <=> Acetaldehyde + NADH + H+ (R00754)
- 3,4-Dihydroxyphenylethyleneglycol + NAD+ <=> 3,4-Dihydroxymandelaldehyde + NADH + H+ (R04880)
- trans-3-Chloro-2-propene-1-ol + NAD+ <=> trans-3-Chloroallyl aldehyde + NADH + H+ (R05233)
- cis-3-Chloro-2-propene-1-ol + NAD+ <=> cis-3-Chloroallyl aldehyde + NADH + H+ (R05234)
- 1-Hydroxymethylnaphthalene + NAD+ <=> 1-Naphthaldehyde + NADH + H+ (R06917)
- (2-Naphthyl)methanol + NAD+ <=> 2-Naphthaldehyde + NADH + H+ (R06927)

[Pathways]
- Glycolysis / Gluconeogenesis (map00010)
- Fatty acid degradation (map00071)
- Tyrosine metabolism (map00350)
- Pyruvate metabolism (map00620)
- Chloroalkane and chloroalkene degradation (map00625)
- Naphthalene degradation (map00626)
- Metabolic pathways (map01100)
- Biosynthesis of secondary metabolites (map01110)
- Microbial metabolism in diverse environments (map01120)
- Degradation of aromatic compounds (map01220)

[Functional classification]
- Enzymes > 1. Oxidoreductases > 1.1  Acting on the CH-OH group of donors > 1.1.1  With NAD+ or NADP+ as acceptor > 1.1.1.1  this ortholog

The ortholog described above: alcohol dehydrogenase
KEGG ortholog K13954
Symbol: yiaY
EC: 1.1.1.1

[Genes in model organisms]
- Saccharomyces cerevisiae (budding yeast): ADH4
- Escherichia coli K-12 MG1655: yiaY
- Schizosaccharomyces pombe (fission yeast): adh4

[Cross-references]
- COG: COG1454
- GO: 0004022

[References]
- Williamson VM and Paquin CE. Homology of Saccharomyces cerevisiae ADH4 to an iron-activated alcohol dehydrogenase from Zymomonas mobilis. Mol Gen Genet 209:374-81 (1987) PMID:2823079
- Drewke C and Ciriacy M. Overexpression, purification and properties of alcohol dehydrogenase IV from Saccharomyces cerevisiae. Biochim Biophys Acta 950:54-60 (1988) PMID:3282541
